Kinetic measurements of one enzymatic reaction
Also curated for: Escherichia coli EC 2.7.7.76 molybdenum cofactor cytidylyltransferase (PMID 21081498); Escherichia coli EC 2.7.7.77 molybdenum cofactor guanylyltransferase (PMID 21081498).

Reaction: CTP + Mo-Molybdopterin <-> Diphosphate + Mo-molybdopterin cytosine dinucleotide (SABIO-RK)